One subsystem of Kim2021 - Development of a Genome-Scale Metabolic Model and Phenome Analysis of the Probiotic Escherichia coli Strain Nissle 1917 (BioModels BIOMD0000001062), a genome-scale metabolic model of Escherichia coli: 3 reactions and 2 genes.
The model assigns no subsystems; reactions are grouped by the KEGG pathway of their KEGG reaction, so a group may be only a fragment of its pathway.

reaction | equation | compartment | EC | gene rule | PMID
Isoleucine transaminase | L-Isoleucine + 2-Oxoglutarate <-> (S)-3-Methyl-2-oxopentanoate + L-Glutamate | cytosol | 2.6.1.42 | ilvE [ECOLIN_RS21660] | -
Valine transaminase | L-Valine + 2-Oxoglutarate <-> 3-Methyl-2-oxobutanoate + L-Glutamate | cytosol | 2.6.1.42, 2.6.1.6 | ilvE [ECOLIN_RS21660] | -
Leucine transaminase (irreversible) | 4-Methyl-2-oxopentanoate + L-Glutamate -> L-Leucine + 2-Oxoglutarate | cytosol | 2.6.1.42, 2.6.1.6, 2.6.1.67 | ilvE [ECOLIN_RS21660] or tyrB [ECOLIN_RS23420] | -

Subsystem: Glucosinolate biosynthesis